# MutL-alpha complex

Organism: Homo sapiens

## Subunits
DNA mismatch repair protein Mlh1 (MLH1, UniProt P40692). Heterodimerizes with PMS2 to form MutL alpha, a component of the post-replicative DNA mismatch repair system (MMR). DNA repair is initiated by MutS alpha (MSH2-MSH6) or MutS beta (MSH2-MSH6) binding to a dsDNA mismatch, then MutL alpha is recruited to the heteroduplex. Assembly of the MutL-MutS-heteroduplex ternary complex in presence of RFC and PCNA is sufficient to activate endonuclease activity of PMS2. It introduces single-strand breaks near the mismatch and thus generates new entry points for the exonuclease EXO1 to degrade the strand containing the mismatch. DNA methylation would prevent cleavage and therefore assure that only the newly mutated DNA strand is going to be corrected. MutL alpha (MLH1-PMS2) interacts physically with the clamp loader subunits of DNA polymerase III, suggesting that it may play a role to recruit the DNA polymerase III to the site of the MMR. Also implicated in DNA damage signaling, a process which induces cell cycle arrest and can lead to apoptosis in case of major DNA damages. Heterodimerizes with MLH3 to form MutL gamma which plays a role in meiosis.
Mismatch repair endonuclease PMS2 (PMS2, UniProt P54278), EC 3.1.-.-. Component of the post-replicative DNA mismatch repair system (MMR). Heterodimerizes with MLH1 to form MutL alpha. DNA repair is initiated by MutS alpha (MSH2-MSH6) or MutS beta (MSH2-MSH6) binding to a dsDNA mismatch, then MutL alpha is recruited to the heteroduplex. Assembly of the MutL-MutS-heteroduplex ternary complex in presence of RFC and PCNA is sufficient to activate endonuclease activity of PMS2. It introduces single-strand breaks near the mismatch and thus generates new entry points for the exonuclease EXO1 to degrade the strand containing the mismatch. DNA methylation would prevent cleavage and therefore assure that only the newly mutated DNA strand is going to be corrected. MutL alpha (MLH1-PMS2) interacts physically with the clamp loader subunits of DNA polymerase III, suggesting that it may play a role to recruit the DNA polymerase III to the site of the MMR. Also implicated in DNA damage signaling, a process which induces cell cycle arrest and can lead to apoptosis in case of major DNA damages.